A KEGG ortholog group

Functional classification
- KEGG Orthology (KO) > Not Included in Pathway or Brite > Unclassified: genetic information processing > Protein processing

Name of this ortholog: hydrogenase expression/formation protein HypC
KEGG ortholog K04653
Symbol: hypC

Genes in model organisms
- Escherichia coli K-12 MG1655: hypC, hybG
- Synechocystis sp. PCC 6803: hypC

Cross-references
- COG: COG0298

References
- Hansel A et al. Cloning and characterisation of a hyp gene cluster in the filamentous cyanobacterium Nostoc sp. strain PCC 73102. FEMS Microbiol Lett 201:59-64 (2001) PMID:11445168
